gfpt1 (ZFIN:ZDB-GENE-070423-1)
GO-CAM causal activity model. Organism: Danio rerio.

Annotated activities:
- gfpt1 acts causally upstream of or within chondrocyte development [mutant phenotype: PMID 17542649]
- gfpt1 acts causally upstream of or within skeletal muscle tissue development [mutant phenotype: PMID 21310273]
- gfpt1 acts causally upstream of or within neuromuscular junction development [mutant phenotype: PMID 21310273]
- gfpt1 acts causally upstream of or within melanocyte differentiation [mutant phenotype: PMID 17542649]
- gfpt1 acts causally upstream of or within embryonic viscerocranium morphogenesis [mutant phenotype: PMID 17542649]